sulindac sulfone
Homo sapiens, Comparative Toxicogenomics Database, MeSH C025463

Sulindac sulfone results in increased expression of mRNA:
- PPARA, PPARD, PPARG, PTGS2 (PMID 11948457)
- CDKN1A, CDKN1B, HINT1 (PMID 18593937)
- NQO1, UGT1A1 (PMID 17985343)
- ALOX15 (PMID 11861401)
- HPGD (PMID 19501039)
- NGFR (PMID 17447067)
- SAT1 (PMID 14506281)
- TNFRSF10B (PMID 11559570)

Sulindac sulfone results in decreased expression of protein:
- EGFR, ERBB2, ERBB3 (PMID 20332299)
- ESR1, PGR (PMID 16740773)
- CCND1 (PMID 12392815)
- CTNNB1 (PMID 10910034)
- GATA6 (PMID 11861401)
- KLK3 (PMID 11490238)
- MMP7 (PMID 15725655)
- YWHAE (PMID 17409426)

Sulindac sulfone results in increased expression of protein:
- CDKN1A, CDKN1B, HINT1 (PMID 18593937)
- CTNNB1, PRKG1 (PMID 11602670)
- ALOX15 (PMID 11861401)
- IL24 (PMID 15713900)
- NGFR (PMID 17447067)

Sulindac sulfone results in increased activity of protein:
- CASP3, MAPK8 (PMID 11051267)
- NQO1, UGT1A1 (PMID 17985343)
- CASP8 (PMID 11559570)
- HPGD (PMID 19501039)

Sulindac sulfone results in decreased expression of mRNA:
- ESR1, PGR (PMID 16740773)
- CCND1 (PMID 12392815)

Sulindac sulfone results in decreased phosphorylation of protein:
- MAPK1, MAPK3 (PMID 15548677)
- EGFR (PMID 20332299)

Sulindac sulfone results in increased phosphorylation of protein:
- EGFR (PMID 20332299)
- VASP (PMID 16166323)

Sulindac sulfone results in decreased activity of protein:
- PDE2A, PDE5A (PMID 10910034)

Sulindac sulfone affects the activity of protein:
- CYP4A11 (PMID 37499995)

Sulindac sulfone results in increased ubiquitination of protein:
- EGFR (PMID 20332299)

Sulindac sulfone affects the localization of protein:
- RELA (PMID 18059344)

Interactions in context:
- sulindac sulfone binds to and results in decreased activity of AKR1B1 protein (PMID 25532697)
- sulindac sulfone binds to and results in decreased activity of AKR1B10 protein (PMID 25532697)
- 8-(4-chlorophenylthio)guanosine 3',5'-cyclic monophosphorothioate inhibits the reaction [sulindac sulfone results in increased phosphorylation of ALOX15 protein] (PMID 16166323)
- GATA6 protein inhibits the reaction [sulindac sulfone results in increased expression of ALOX15 protein] (PMID 11861401)
- AR protein affects the reaction [sulindac sulfone results in decreased expression of KLK3 protein] (PMID 14581372)
- sulindac sulfone results in decreased expression of and results in decreased activity of AR protein (PMID 14581372)
- MAP2K1 protein inhibits the reaction [sulindac sulfone results in increased cleavage of and results in increased activity of CASP3 protein] (PMID 15548677)
- sulindac sulfone results in increased cleavage of and results in increased activity of CASP3 protein (PMID 14555707, 15548677)
- benzyloxycarbonylleucyl-leucyl-leucine aldehyde inhibits the reaction [sulindac sulfone results in decreased expression of CTNNB1 protein] (PMID 14555707)
- benzyloxycarbonylleucyl-leucyl-leucine aldehyde inhibits the reaction [sulindac sulfone results in decreased expression of EGFR protein] (PMID 20332299)
- Chloroquine inhibits the reaction [sulindac sulfone results in decreased expression of EGFR protein] (PMID 20332299)
- benzyloxycarbonylleucyl-leucyl-leucine aldehyde inhibits the reaction [sulindac sulfone results in decreased expression of ERBB3 protein] (PMID 20332299)
- sulindac sulfone binds to and results in decreased activity of GSTP1 protein (PMID 15300575)
- MAP2K1 protein inhibits the reaction [sulindac sulfone results in decreased phosphorylation of MAPK1 protein] (PMID 15548677)
- MAP2K1 protein inhibits the reaction [sulindac sulfone results in decreased phosphorylation of MAPK3 protein] (PMID 15548677)
- sulindac sulfone results in increased phosphorylation of and results in increased activity of MAP2K4 protein (PMID 11051267)
- sulindac sulfone results in increased degradation of and results in decreased expression of NFKBIA protein (PMID 18059344)
- sulindac sulfone binds to and results in decreased activity of PDE2A protein (PMID 11602670)
- sulindac sulfone binds to and results in decreased activity of PDE5A protein (PMID 11602670)
- PPARG protein promotes the reaction [sulindac sulfone results in increased expression of SAT1 mRNA] (PMID 14506281)
- [sulindac sulfone results in increased activity of PPARG protein] promotes the reaction [PPARG protein binds to SAT1 enhancer] (PMID 14506281)
- UGT1A1 protein results in increased glucuronidation of sulindac sulfone (PMID 15843492)
- UGT1A10 protein results in increased glucuronidation of sulindac sulfone (PMID 15843492)
- UGT1A3 protein results in increased glucuronidation of sulindac sulfone (PMID 15843492)
- UGT1A4 protein results in increased glucuronidation of sulindac sulfone (PMID 15843492)
- UGT1A8 protein results in increased glucuronidation of sulindac sulfone (PMID 15843492)
- UGT2B7 protein results in increased glucuronidation of sulindac sulfone (PMID 15843492)

Effects on cell and tissue processes:
- sulindac sulfone results in increased apoptotic DNA fragmentation, in Colon, Cell Line, Tumor (PMID 9192825)
- sulindac sulfone promotes the reaction [Docetaxel results in increased apoptotic process], in Lung, Cell Line, Tumor (PMID 11895925)
- sulindac sulfone results in increased apoptotic process, in Hep G2 Cells (PMID 12017300)
- sulindac sulfone results in increased apoptotic process, in HT29 Cells (PMID 9192825)
- sulindac sulfone affects cell cycle, in Lung, Cell Line, Tumor (PMID 11895925)
- sulindac sulfone results in decreased cell cycle, in HT29 Cells (PMID 9192825)
- sulindac sulfone promotes the reaction [Docetaxel results in decreased cell population proliferation], in Lung, Cell Line, Tumor (PMID 11895925)
- [sodium arsenite affects hydrocarbon metabolic process] which results in decreased abundance of sulindac sulfone, in Hep G2 Cells (PMID 38734222)
- [[Polystyrenes results in increased abundance of Microplastics] which affects metabolic process] which results in increased abundance of sulindac sulfone, in Liver, Epithelial Cells, Cell Line, Transformed (PMID 38065500)
